L1CAM mutation
KEGG variant 3897v1, Homo sapiens
Type: Loss of function
Gene: L1CAM  neural cell adhesion molecule L1 isoform 1 precursor

Variations:
  mutations; OmimVar: 308840

Networks:
  IgSF CAM signaling (nt06546)

Diseases:
  Hereditary spastic paraplegia (H00266)
  L1 syndrome (H01034)
  MASA syndrome (H02178)
  Hydrocephalus due to congenital stenosis of aqueduct of Sylvius (H02458)

References:
  Basel-Vanagaite L et al. Expanding the phenotypic spectrum of L1CAM-associated disease. Clin Genet 69:414-9 (2006) doi:10.1111/j.1399-0004.2006.00607.x
  Jouet M et al. X-linked spastic paraplegia (SPG1), MASA syndrome and X-linked hydrocephalus result from mutations in the L1 gene. Nat Genet 7:402-7 (1994) PMID:7920659
